One subsystem of Jerby2010_Liver_Metabolism (BioModels MODEL1009150002), a genome-scale metabolic model of an unnamed organism: 2 reactions and 1 gene.

- Guanine + 5-Phospho-alpha-D-ribose 1-diphosphate -> GMP + Diphosphate in the cytoplasm. guanine phosphoribosyltransferase (EC 2.4.2.22, 2.4.2.7, 2.4.2.8), encoded by 3251.1.
- Hypoxanthine + 5-Phospho-alpha-D-ribose 1-diphosphate -> IMP + Diphosphate in the cytoplasm. hypoxanthine phosphoribosyltransferase (Hypoxanthine) (EC 2.4.2.8), encoded by 3251.1.

Subsystem: Salvage Pathway